Pathway figure: The poplar defence against two different insects (i
Paper: Genome-Wide Transcriptomic and Metabolomic Analyses Unveiling the Defence Mechanisms of Populus tremula against Sucking and Chewing Insect Herbivores. Filip Pastierovič, et al. Int J Mol Sci. 2024 Jun;25(11). PMC11172939, F16

Caption: Summary of the poplar defence against two different insects (i.e., spongy moth and aphid) obtained from current metabolomic and transcriptomics study. Our finding indicates that distinct metabolic pathways and gene expression from key physiological pathways in poplar leaves are altered after insect attack, suggesting a species-specific, fine-tuned response
